Pathway: glycolysis
Organism: Buchnera aphidicola subsp. Schizaphis graminum (strain Sg)

Class: Carbohydrate degradation

Sub-pathway: D-glyceraldehyde 3-phosphate and glycerone phosphate from D-glucose
Step 2 of 4: Glucose-6-phosphate isomerase, gene pgi (BUsg_553), UniProt Q8K910, EC 5.3.1.9
  alpha-D-glucose 6-phosphate = beta-D-fructose 6-phosphate [RHEA:11816]
  Location: Cytoplasm
  Evidence for the pathway: by sequence model
Step 3 of 4: ATP-dependent 6-phosphofructokinase, gene pfkA (BUsg_295), UniProt Q8K9N0, EC 2.7.1.11
  beta-D-fructose 6-phosphate + ATP = beta-D-fructose 1,6-bisphosphate + ADP + H(+) [RHEA:16109]
  Cofactors: Mg(2+)
  Regulation: Allosterically activated by ADP and other diphosphonucleosides, and allosterically inhibited by phosphoenolpyruvate.
  Location: Cytoplasm
  Evidence for the pathway: by sequence model
Step 4 of 4: Fructose-bisphosphate aldolase class 2, gene fbaA (BUsg_436), UniProt Q8K9B2, EC 4.1.2.13
  beta-D-fructose 1,6-bisphosphate = D-glyceraldehyde 3-phosphate + dihydroxyacetone phosphate [RHEA:14729]
  Cofactors: Zn(2+)
  Function: Catalyzes the aldol condensation of dihydroxyacetone phosphate (DHAP or glycerone-phosphate) with glyceraldehyde 3-phosphate (G3P) to form fructose 1,6-bisphosphate (FBP) in gluconeogenesis and the reverse reaction in glycolysis.

Sub-pathway: D-glyceraldehyde 3-phosphate from glycerone phosphate
Step 1 of 1: Triosephosphate isomerase, gene tpiA (BUsg_297), UniProt Q59179, EC 5.3.1.1
  D-glyceraldehyde 3-phosphate = dihydroxyacetone phosphate [RHEA:18585]
  Location: Cytoplasm
  Function: Involved in the gluconeogenesis. Catalyzes stereospecifically the conversion of dihydroxyacetone phosphate (DHAP) to D-glyceraldehyde-3-phosphate (G3P).
  Evidence for the pathway: by sequence model

Sub-pathway: pyruvate from D-glyceraldehyde 3-phosphate
Step 1 of 5: Glyceraldehyde-3-phosphate dehydrogenase, gene gapA (BUsg_287), UniProt Q07234, EC 1.2.1.12
  D-glyceraldehyde 3-phosphate + phosphate + NAD(+) = (2R)-3-phospho-glyceroyl phosphate + NADH + H(+) [RHEA:10300]
  Location: Cytoplasm
  Evidence for the pathway: curator inference
Step 2 of 5: Phosphoglycerate kinase, gene pgk (BUsg_435), UniProt Q8K9B3, EC 2.7.2.3
  (2R)-3-phosphoglycerate + ATP = (2R)-3-phospho-glyceroyl phosphate + ADP [RHEA:14801]
  Location: Cytoplasm
  Evidence for the pathway: by sequence model
Step 3 of 5: 2,3-bisphosphoglycerate-dependent phosphoglycerate mutase, gene gpmA (BUsg_294), UniProt Q8K9N1, EC 5.4.2.11
  (2R)-2-phosphoglycerate = (2R)-3-phosphoglycerate [RHEA:15901]
  Function: Catalyzes the interconversion of 2-phosphoglycerate and 3-phosphoglycerate.
  Evidence for the pathway: by sequence model
Step 4 of 5: Enolase, gene eno (BUsg_400), UniProt Q8K9E0, EC 4.2.1.11
  (2R)-2-phosphoglycerate = phosphoenolpyruvate + H2O [RHEA:10164]
  Cofactors: Mg(2+)
  Location: Cytoplasm. Secreted. Cell surface
  Function: Catalyzes the reversible conversion of 2-phosphoglycerate (2-PG) into phosphoenolpyruvate (PEP). It is essential for the degradation of carbohydrates via glycolysis.
  Evidence for the pathway: by sequence model
Step 5 of 5: Pyruvate kinase, gene pykA (BUsg_311), UniProt Q8K9M3, EC 2.7.1.40
  pyruvate + ATP = phosphoenolpyruvate + ADP + H(+) [RHEA:18157]
  Cofactors: Mg(2+), K(+)
  Regulation: Allosterically activated by AMP and by several sugar phosphates. Belongs to type II PK (By similarity).
